SynGO synapse annotation of Rplp2
Organism: Mus musculus
Type: Gene Ontology causal activity model
Rationale: 18/5/2018 Pim rule: NAS_CPLX_1 rationale: Ribosomes are present in the axonal compartment (Fig.1, RL22 used as marker protein using the RiboTag mouse line; electron and fluorescence microscopy) and protein translation is shown to occur in this compartment (PMID:27321671). RLA2 is a generally accepted constituent of the ribosome. No functions of RLA2 are known independent from the ribosomal complex. Inference to term "ribosome (GO:0005840)" part_of "presynapse (GO:0098793)" is trivial. C_ref CC: SynGO ID #1681 ("presynaptic ribosome") P_inf CC: SynGO ID #601 P_inf CC additional: - Distler et al.(2014), PMID:25211037, Table S1, prep:synapse Complex membership: RLA2 protein is a fixed member of the 60S ribosomal subunit complex. - Shown in crystal structure (PMID:28138070, see Fig.1, name: P2) - GO annotations to "structural constituent of ribosome (GO:0003735)" (ISO and IEA). Experimental description: Briefly adult mouse brains (2-16 months, 20 animals, 10 g wet weight) were homogenized ... p. 915

Annotated activities:
1. activity of Rplp2 [author statement without traceable support: PMID 16452087]
   occurs in: ribosome (part of presynapse) [PMID 16452087]

Gene products: Rplp2